dysgeusia
Key event 1850, AOP-Wiki

Level of organisation: Organ
Upstream events: Impaired gustatory nerve

Part of:
- Binding of viral S-glycoprotein to ACE2 receptor leading to dysgeusia (AOP 381, as adverse outcome)